ACADL (Long-chain specific acyl-CoA dehydrogenase, mitochondrial, P28330), Homo sapiens
============================================================

Lipid metabolism enzyme curated in SwissLipids (SLP:000001327). Curated reactions: 10.

- tetracosanoyl-CoA + oxidized [electron-transfer flavoprotein] + H+ => reduced [electron-transfer flavoprotein] + (2E)-tetracosenoyl-CoA [RHEA:47233]
- docosanoyl-CoA + oxidized [electron-transfer flavoprotein] + H+ => reduced [electron-transfer flavoprotein] + (2E)-docosenoyl-CoA [RHEA:47229]
- oxidized [electron-transfer flavoprotein] + eicosanoyl-CoA + H+ => reduced [electron-transfer flavoprotein] + (2E)-eicosenoyl-CoA [RHEA:47237]
- H+ + oxidized [electron-transfer flavoprotein] + octadecanoyl-CoA => reduced [electron-transfer flavoprotein] + (2E)-octadecenoyl-CoA [RHEA:47241]
- oxidized [electron-transfer flavoprotein] + H+ + hexadecanoyl-CoA => reduced [electron-transfer flavoprotein] + (2E)-hexadecenoyl-CoA [RHEA:43449]
- hexanoyl-CoA + H+ + oxidized [electron-transfer flavoprotein] => reduced [electron-transfer flavoprotein] + (2E)-hexenoyl-CoA [RHEA:43465]
- H+ + oxidized [electron-transfer flavoprotein] + dodecanoyl-CoA => reduced [electron-transfer flavoprotein] + (2E)-dodecenoyl-CoA [RHEA:47297]
- tetradecanoyl-CoA + oxidized [electron-transfer flavoprotein] + H+ => (2E)-tetradecenoyl-CoA + reduced [electron-transfer flavoprotein] [RHEA:47317]
- H+ + decanoyl-CoA + oxidized [electron-transfer flavoprotein] => reduced [electron-transfer flavoprotein] + (2E)-decenoyl-CoA [RHEA:48177]
- octanoyl-CoA + H+ + oxidized [electron-transfer flavoprotein] => reduced [electron-transfer flavoprotein] + (2E)-octenoyl-CoA [RHEA:48181]